Pathway figure: Metabolic engineering of Synechocystis sp. PCC 6803 for the photoproduction of the sesquiterpene valencene
Paper: Metabolic engineering of Synechocystis sp. PCC 6803 for the photoproduction of the sesquiterpene valencene. Maximilian Dietsch, et al. Metab Eng Commun. 2021 Dec;13:e00178. PMC8382996, F1

Caption: Isoprene pathway from Synechocystis with optimizations done in this work. Abbreviations used: IPP = isopentenyl diphosphate; DMAPP = dimethylallyl diphosphate; GPP = geranyl diphosphate; FPP = farnesyl diphosphate; Ipi = isopentenyl diphosphate delta isomerase; CrtE = geranylgeranyl pyrophosphate synthase; Sqs = squalene synthase; Shc = squalene hopene cyclase; IspA = farnesyl diphosphate synthase. Crossed out target = gene deletion. Down arrow = repression target. Upward arrow = overexpression/rescue.
